LGR5-RSPO4 complex
Homo sapiens, CORUM

R-spondins (RSPOs) are a group of secreted proteins that enhance Wnt/beta-catenin signaling and have pleiotropic functions in development and stem cell growth. RSPO1-4 can bind to LGR4 and LGR5 with RSPO2 having the highest affinity to both receptors (PMID: 21693646).

Functions: G protein-coupled receptor signaling pathway; Wnt signaling pathway
Cell line: HEK293 cells
Purification: coimmunoprecipitation
Reference: PMID 21693646

Subunits (2):
- RSPO4 (R-spondin 4): R-spondin-4
- LGR5 (leucine rich repeat containing G protein-coupled receptor 5): Leucine-rich repeat-containing G-protein coupled receptor 5
